Phosphatidylinositol 3-kinase (PI3K)/pAkt-kinase pathway as a central CCL5/CCR5 signalling cascade in cancer cells
Cytokine CCL5 and Receptor CCR5 Axis in Glioblastoma Multiforme. Miha Koprivnikar Kranjc, et al. Radiol Oncol. 2019 Dec;53(4):397-406. PMC6884928, Figure 2

Phosphatidylinositol 3-kinase (PI3K)/pAkt-kinase pathway as a central CCL5/CCR5 signalling cascade in cancer cells. Upon CCL5 binding to its cognate receptor CCR5, primarily the PI3K/Akt pathway is triggered. This favours the phosphorylation of PIP2 to PIP3, a secondary messenger responsible for the activation of the Akt kinase, which in turn phosphorylates several downstream effectors. This causes the inhibition of pro-apoptotic effectors and the upregulation of survival genes. Another target of PI3K is the mammalian target of rapamycin complex 1 (mTORC1), which also activates the Akt kinase. However, it has also been shown that a secondary intracellular target, Focal Adhesion kinase (FAK) binding-SRC kinase complex can be activated, resulting in additional PI3K activation (in prostate cancer).

Automatic matches of the figure's words to Homo sapiens gene names (unchecked): CCR5, SRC, PTEN
